Inositol 3-phosphate (cpd02484) in ModelSEED biochemistry

formula C6H11O9P, charge -2, mass 259.0; SMILES O=P([O-])([O-])O[C@@H]1[C@@H](O)[C@H](O)[C@@H](O)[C@H](O)[C@@H]1O; InChIKey INAPMGSXUVUWAF-PTQMNWPWSA-L

Synonyms: (1R,2S,3R,4R,5S,6S)-2,3,4,5,6-pentahydroxycyclohexyl phosphate; 1-L-myo-inositol-1-p; 1D-myo-inositol 3-monophosphate; 1D-myo-inositol 3-phosphate; 1D-myo-Inositol 3-monophosphate; 1D-myo-Inositol 3-phosphate; 1D-myo-inositol (3)-monophosphate; 1L-myo-inositol 1-phosphate

KEGG C04006; MetaCyc 1-L-MYO-INOSITOL-1-P; ChEBI 58401; BiGG mi3p__D

Formed in:
- H2O + Inositol 3,4-bisphosphate => Phosphate + Inositol 3-phosphate (rxn03035, EC 3.1.3.66)
- ATP + L-Inositol <=> ADP + H+ + Inositol 3-phosphate (rxn05038, EC 2.7.1.64)
- D-glucose-6-phosphate => Inositol 3-phosphate (rxn05072, EC 5.5.1.4)
- H2O + inositol-phosphoryl-D-ceramide <=> Ceramide + Inositol 3-phosphate (rxn13017)
- H2O + inositol-phosphoryl-P-ceramide <=> Inositol 3-phosphate + Ceramide II (rxn13018)
- alpha-D-Glucose 6-phosphate => Inositol 3-phosphate (rxn15668, EC 5.5.1.4)
- beta-D-Glucose 6-phosphate => Inositol 3-phosphate (rxn15669, EC 5.5.1.4)
Consumed in:
- H2O + Inositol 3-phosphate => Phosphate + L-Inositol (rxn00883, EC 3.1.3.25)
- UDP-N-acetylglucosamine + Inositol 3-phosphate <=> UDP + H+ + 1-O-(2-Acetamido-2-deoxy-alpha-D-glucopyranosyl)-1D-myo-inositol 3-phosphate (rxn16478, EC 2.4.1.250)
- CTP + H+ + Inositol 3-phosphate <=> PPi + CDP-1L-myo-inositol (rxn16512, EC 2.7.7.74)
- Inositol 3-phosphate + CDP-1L-myo-inositol <=> CMP + H+ + Bis(1L-myo-inositol)-3,1'-phosphate 1-phosphate (rxn16513, EC 2.7.8.34)
- Inositol 3-phosphate + CDP-2,3-bis-O-(geranylgeranyl)-sn-glycerol <=> CMP + H+ + AIP (rxn21230)
- ATP + Inositol 3-phosphate <=> ADP + H+ + 1D-myo-inositol (3,6)-bisphosphate (rxn21282)
- Inositol 3-phosphate + CDPDIACYLGLYCEROL <=> CMP + H+ + CPD-177 (rxn22011)
- UDP-N-acetylglucosamine + Inositol 3-phosphate <=> UDP + H+ + 1-O-(2-acetamido-2-deoxy-alpha-D-glucopyranosyl)-D-myo-inositol-3-phosphate (rxn24165, EC 2.4.1.250)
- ATP + Inositol 3-phosphate <=> ADP + H+ + Inositol 3,4-bisphosphate (rxn24259)
- Inositol 3-phosphate + CDP-2,3-bis-(O-phytanyl)-sn-glycerol <=> CMP + H+ + 1-Archaetidyl-1D-myo-inositol 3-phosphate (rxn40258, EC 2.7.8.39)
- Inositol 3-phosphate + CDP-2,3-bis-O-(phytanyl)-sn-glycerol <=> CMP + H+ + 1-saturated archaetidyl-1D-myo-inositol 3-phosphate (rxn44994, EC 2.7.8.39)
- Inositol 3-phosphate + a CDP-1,2-diacyl-sn-glycerol <=> CMP + H+ + 1-Phosphatidyl-1D-myo-inositol 3-phosphate (rxn54884)
- Inositol 3-phosphate + 1,2-di-(9Z-octadecenoyl)-sn-glycero-3-cytidine-5'-diphosphate <=> CMP + H+ + 1,2-di-(9Z-octadecenoyl)-sn-glycero-3-phospho-(1D-myo-inositol-3-phosphate) (rxn55008)
- Inositol 3-phosphate + CDP-1,2-dipalmitoylglycerol <=> CMP + H+ + 1,2-dihexadecanoyl-sn-glycero-3-phospho-(1D-myo-inositol-3-phosphate) (rxn55009)
- Inositol 3-phosphate + CDP-2,3-bis-O-sesterterpanyl-sn-glycerol <=> CMP + H+ + 2,3-bis-O-sesterterpanyl-sn-glycero-1-phospho-1'-myo-inositol 3-phosphate (rxn57243)